MNXR130752: reaction in the MetaNetX namespace

Reaction: AVQSKPPSKRDPPKKH (MNXM164573) + TD (MNXM728449) = AVQSKPPSKRDPPKKHTD (MNXM167145) + H2O (WATER)
Not balanced or not checked.
Compounds:
- AVQSKPPSKRDPPKKH (MNXM164573; sabiorkM:26918)
- TD (MNXM728449; sabiorkM:26910)
- AVQSKPPSKRDPPKKHTD (MNXM167145; sabiorkM:26920)
- H2O (WATER; mnx:WATER), H2O, charge 0, SMILES [H]O[H]
EC numbers: 3.4

The same reaction in each source database:
- SABIO-RK 11738: H2O + AVQSKPPSKRDPPKKHTD = TD + AVQSKPPSKRDPPKKH
